EC 4.6.1.15: FAD-AMP lyase (cyclizing)

Other names: FMN cyclase
Class: Lyases (EC 4.-.-.-) > Phosphorus-oxygen lyases (EC 4.6.-.-) > Phosphorus-oxygen lyases (EC 4.6.1.-)
Reaction catalysed:
- FAD = riboflavin cyclic-4',5'-phosphate + AMP + H(+)
Rhea reactions: FAD = riboflavin cyclic-4',5'-phosphate + AMP + H(+) (RHEA:13729)
Comments:
- While FAD was the best substrate tested the enzyme also splits ribonucleoside diphosphate-X compounds in which X is an acyclic or cyclic monosaccharide or derivative bearing an X-OH group that is able to attack internally the proximal phosphorus with the geometry necessary to form a P=X product; either a five-atom monocyclic phosphodiester or a cis-bicyclic phosphodiester-pyranose fusion.
- The reaction is strongly inhibited by ADP or ATP but is unaffected by the presence of the product, cFMN.
Cofactors recorded on its proteins: Mg(2+) (5), Mn(2+) (5), Co(2+) (5)

Swiss-Prot proteins (5 in 5 organisms):
- Bos taurus (Bovine): TKFC (Q58DK4)
- Homo sapiens (Human): TKFC (Q3LXA3)
- Mus musculus (Mouse): Tkfc (Q8VC30)
- Rattus norvegicus (Rat): Tkfc (Q4KLZ6)
- Sus scrofa (Pig): TKFC (F1RKQ4)
